Organism: Homo sapiens
EC: 3.4.24.22
Location: Secreted; extracellular space; extracellular matrix (Probable)
General function: Involved in metalloendopeptidase activity
Specific function: Can degrade fibronectin, gelatins of type I, III, IV, and V; weakly collagens III, IV, and V. Activates procollagenase
Domains: Hemopexin (PF00045), Peptidase_M10 (PF00413), PG_binding_1 (PF01471)

Associated metabolites:
Calcium; Marimastat (PMID 10852638, 10669951)

Gene Ontology:
Component: extracellular matrix; extracellular region part
Function: cation binding; metalloendopeptidase activity; endopeptidase activity; metallopeptidase activity; peptidase activity, acting on l-amino acid peptides; peptidase activity; calcium ion binding; zinc ion binding; transition metal ion binding; hydrolase activity; catalytic activity; binding; metal ion binding; ion binding
Process: macromolecule metabolic process; metabolic process; protein metabolic process; proteolysis

References:
PMID 14702039, PMID 15489334, PMID 16959974, PMID 2844164

Protein: Stromelysin-2 (gene MMP10, UniProt P09238, HMDBP07801, locus 11q22.3); also called MMP-10, Matrix metalloproteinase-10, SL-2, Transin-2